Caption: Diversity and xanthan metabolism in the enriched XDC. (A) bacterial diversity at the genus level, (B) extracellular enzymatic pathway, (C) metabolic pathway of xanthan hydrolysates, (D) relative abundance of key genes
Paper: Elucidating the complex hydrolysis and conversion network of xanthan-like extracellular heteropolysaccharides in waste activated sludge fermentation. Chen-Yuan Zhou, et al. Water Res X. 2025 May 01;27(NA). PMC11783115, F5
Pathway figure: Diversity and xanthan metabolism in the enriched XDC
